Organism: Homo sapiens
Category: Metabolite Pathway / Drug Action

Summary
Josamycin is a macrolide antibiotic that is synthesized from Streptomyces narbonensis which can against various pathogens. Josamycin inhibits protein biosynthesis of bacteria by binding to ribosomal 50S subunit reversibly, which lead to inhibition of translocation of peptidyl tRNA. This action is mainly bacteriostatic, but can also be bactericidal in high concentrations. Macrolides can be accumulated within leukocytes, and transport into infection site later on.

Reactions and transport
1. Adenosine triphosphate => Adenosine monophosphate + Pyrophosphate

Metabolites
Adenosine monophosphate; Adenosine triphosphate; Pyrophosphate

References
PMID 16553874

Pathway: Josamycin Action Pathway (SMP0000731, PW000708)